FZD8
Type: protein
Organism: Homo sapiens
Identifier: Q9H461
Protein name: Frizzled-8

Curated causal relations that act on it:
1. RYK (Inactive tyrosine-protein kinase RYK) up-regulates FZD8 by binding.
  Evidence (PMID 17035295; Homo sapiens): Interaction between ryk and fz has been reported, suggesting that the two proteins may form a multi-receptor complex signalling through the canonical pathway
2. WNT1 (Proto-oncogene Wnt-1) up-regulates FZD8 by binding.
  Evidence (PMID 11448771; Homo sapiens): Wnt signaling is mediated by the frizzled (fz) family of seven-pass transmembrane receptors that bind wnt via the conserved amino-terminal cysteine-rich domain (crd)
3. WNT3A (Protein Wnt-3a) up-regulates FZD8 by binding.
  Evidence (PMID 22653731; Homo sapiens): Structural basis of wnt recognition by frizzled.
4. hsa-miR-100-3p (microRNA) represses the expression of FZD8 by post transcriptional regulation.
  Evidence (PMID 26537584; Homo sapiens, MCF-7 cell): These findings suggest that miR-100 suppresses the migration and invasion of breast cancer cells by targeting FZD-8 and inhibiting Wnt/β-catenin signaling pathway and manipulation of miR-100 may provide a promoting therapeutic strategy for cancer breast treatment
5. ZNRF3 (E3 ubiquitin-protein ligase ZNRF3) down-regulates the quantity of FZD8 by ubiquitination.
  Evidence (PMID 22575959; Homo sapiens, HEK-293 cell): Here we show that the cell-surface transmembrane E3 ubiquitin ligase zinc and ring finger 3 (ZNRF3) and its homologue ring finger 43 (RNF43) are negative feedback regulators of Wnt signalling. ZNRF3 is associated with the Wnt receptor complex, and inhibits Wnt signalling by promoting the turnover of frizzled and LRP6.